MNXR151160: R02856

Reaction: ACTN + NADP(+) = diacetyl + H(+) + NADPH
Mass and charge balanced.
EC numbers: 1.1.1.-; 1.1.1.5 (Transferred entry: 1.1.1.303 and 1.1.1.304)

The same reaction in each source database:
- ModelSEED rxn02049 (R02856; acetoin:NADP+ oxidoreductase): NADP + ACTN = NADPH + H+ + DTYL
- ModelSEED rxn19025 (acetoin:NADP+ oxidoreductase; ACETOINDEHYDROG-A-RXN.c): NADP + ACTN = NADPH + H+ + DTYL
